Pathway figure: Regulation of STING expression by CBFB/RUNX
Paper: VHL synthetic lethality screens uncover CBF-β as a negative regulator of STING. James A. C. Bertlin, et al. Nat Commun. 2026;17(NA). PMC13121600, F8
Possible Homo sapiens genes, matched automatically to the figure's text: CGAS, RUNX1, RUNX2, TBK1, IRF3

Caption: In basal conditions, CBF-β acts as a rheostat to fine-tune cGAS-STING pathway activity. In the absence of CBF-β/RUNX nuclear translocation, as occurs with the sequestration of CBF-β by the lentiviral protein Vif, STING is abundantly expressed, thus amplifying the response to cGAS activation to stimulate signalling through TBK1 and IRF3, ultimately inducing an IFN/ISG-dependent antiviral state. Conversely, CBF-β levels are elevated in ccRCC, increasing the translation of RUNX1/2 in turn, and permitting cell growth. Additionally, CBF-β and RUNX binding at the STING locus suppresses IFN signalling and likely promotes immune escape
